Published model iJS747: Threonine and Lysine Metabolism
Organism: Geobacter sulfurreducens PCA
14 reactions and 11 genes.
The model file names no subsystems; reactions are grouped by the subsystem or pathway that their identifiers have in BiGG, VMH, KEGG or MetaCyc, so a group may be only a fragment of its pathway.

1. aspartate kinase, EC 2.7.2.4
   asp-L + atp <=> 4pasp + adp  (cytoplasm)
   Genes: GSU1799

2. aspartate-semialdehyde dehydrogenase, EC 1.2.1.11
   aspsa + nadp + pi <=> 4pasp + h + nadph  (cytoplasm)
   Genes: GSU2878

3. homoserine dehydrogenase (NADPH), EC 1.1.1.3
   hom-L + nadp <=> aspsa + h + nadph  (cytoplasm)
   Genes: GSU1693

4. dihydrodipicolinate synthase
   aspsa + pyr => 23dhdp + 2 h2o + h  (cytoplasm)
   Genes: GSU0159

5. dihydrodipicolinate reductase (NADPH), EC 1.3.1.26
   23dhdp + h + nadph => nadp + thdp  (cytoplasm)
   Genes: GSU0160

6. tetrahydropicolinate succinylase, EC 2.3.1.117
   h2o + succoa + thdp => coa + sl2a6o  (cytoplasm)

7. succinyldiaminopimelate transaminase, EC 2.6.1.17
   akg + sl26da <=> glu-L + sl2a6o  (cytoplasm)
   Genes: GSU0151

8. homoserine kinase, EC 2.7.1.39
   atp + hom-L => adp + h + phom  (cytoplasm)

9. threonine synthase, EC 4.2.3.1
   h2o + phom => pi + thr-L  (cytoplasm)
   Genes: GSU1695

10. threonine aldolase, EC 4.1.2.48, 4.1.2.5
   thr-L <=> acald + gly  (cytoplasm)
   Genes: GSU3408

11. saccharopine dehydrogenase (NAD, L-lysine forming), EC 1.5.1.7
   Lsacchrp + h2o + nad <=> akg + h + lys-L + nadh  (cytoplasm)
   Genes: GSU2539

12. succinyl-diaminopimelate desuccinylase, EC 3.5.1.18
   h2o + sl26da => 26dap-LL + succ  (cytoplasm)

13. diaminopimelate epimerase, EC 5.1.1.7
   26dap-LL <=> 26dap-M  (cytoplasm)
   Genes: GSU0531

14. diaminopimelate decarboxylase, EC 4.1.1.20
   26dap-M + h => co2 + lys-L  (cytoplasm)
   Genes: GSU0158